Data on one enzyme class from the literature (BRENDA) (part 2 of 2)
Reaction: S-adenosyl-L-methionine + adenine58 in tRNA = S-adenosyl-L-homocysteine + N1-methyladenine58 in tRNA

Subunits:
- Gcd10p and Gcd14p function directly in m1A formation in yeast tRNAs. Purified Gcd14p alone had no enzymatic activity and is defective for tRNA binding compared with the Gcd14pyGcd10p complex. Gcd10p is required for tight binding of the tRNA substrate; Saccharomyces cerevisiae [Anderson 2000]
- Trm6 is less conserved with respect to TrmI than Trm61 and lacks a cofactor-binding pocket, enzyme quaternary structure, overview; Homo sapiens [Finer-Moore 2015]
- comparative structural analysis of TrmIs, overview; Thermus thermophilus, Homo sapiens, Saccharomyces cerevisiae, Mycobacterium tuberculosis, Thermotoga maritima, Aquifex aeolicus, Pyrococcus abyssi [Guelorget 2011]
- in mitochondria, MTase Trmt61B forms a tetramer, presumed to resemble the homotetramers of TrmI proteins. In support of a similar structural arrangement between Trmt61B and TrmI, a phylogenetic analysis confirmed a bacterial origin of the human protein; Homo sapiens [Oerum 2017]
- two subunit types, TRM6 or TRM61; Homo sapiens [Saikia 2010]
- x * 29000, recombinant enzyme, SDS-PAGE, x * 28700, about, sequence calculation; Aquifex aeolicus [Kuratani 2014]
- heterodimer (TRM6 and TRM61 form a compact complex via numerous hydrogen bonding and extensive hydrophobic interactions. The heterodimer interface of TRM6-TRM61 buries 3194 A2 of TRM6 and 3167 A2 of TRM61 solvent-accessible area, which represents about 17% and 16% of TRM6 and TRM61's total surface area, respectively. TRM6 mainly interacts with TRM61 through four major sites. Interaction analyses for sites A-C, detailed overview); Saccharomyces cerevisiae [Wang 2016]
- heterotetramer (dimers of tightly assembled heterodimers, formed by TrmI-6 and TrmI-61 subunits, interactions and structure analysis, overview); Homo sapiens [Guelorget 2011]
- heterotetramer (the eukaryotic complex of Trm6-Trm61 has been reported as a heterotetramer); Homo sapiens [Oerum 2017]
- heterotetramer (the eukaryotic complex of Trm6-Trm61 has been reported as a heterotetramer. In the complex of Trm6-Trm61 from Saccharomyces cerevisiae, both subunits harbour an N-terminal domain linked to a C-terminal domain. The C-terminal domains cover a Rossmann-fold and are very similar between the two subunits, whereas significant differences are found between the N-terminal domains. The N-terminal domain of Trm61 contains a short alpha-helix and three hairpin beta-motifs, whereas Trm6 consists of a short alpha-helix with seven antiparallel beta-strands and a highly flexible region with a number of positively-charged residues. Each subunit of the Trm6-Trm61 complex forms heterodimers that, again, assemble as a heterotetramer. The catalytic subunit of this complex (Trm61) binds the cofactor SAM, a binding that is made impossible in the other subunit (Trm6) by the loss of conserved motifs involved in accommodation of this cofactor. Each heterotetramer binds two tRNA molecules onto two distal, L-shaped surfaces on the protein complex); Saccharomyces cerevisiae [Oerum 2017]
- heterotetramer (two TRM6-TRM61 heterodimers assemble as a heterotetramer. A symmetric unit of the TRM6-TRM61 crystal contains one molecule of TRM6 and one molecule of TRM61, forming a 1:1 heterodimer. TRM6 and TRM61 form a 2:2 tetrameric heterocomplex, displaying an omega shape. Two symmetry-related TRM6-TRM61 heterodimer come together to form a central beta-barrel structure that consists of beta13 (TRM6), loop beta13/beta14 (TRM6), beta12(TRM61) and loop beta13/beta14 (TRM61). The top of the barrel contains a hydrophobic core, formed by residues Tyr422 (TRM6), Pro431 (TRM6), Met253 (TRM61), His354 (TRM61), and Tyr357 (TRM61) The center of the barrel is filled with numerous hydrophilic side-chains, including residues Glu416 (TRM6), Arg418 (TRM6), Arg420 (TRM6), Glu255 (TRM61), Gln257 (TRM61) and Arg259 (TRM61). The bottom of the barrel consists of a cage of four tyrosine residues. Modelling of the heterotetramer interface of TRM6-TRM61, overview. A TRM6-TRM61 heterotetramer constitutes two L-shaped tRNA binding regions. Structure comparison to the enzyme from Homo sapiens); Saccharomyces cerevisiae [Wang 2016]
- homotetramer (4 * 31000, SDS-PAGE); Mycobacterium tuberculosis [Varshney 2004]
- homotetramer (bacterial and archaeal TrmI proteins have been shown to form homotetramers. Each homotetramers accomodates up to two tRNA molecules); Thermus thermophilus [Oerum 2017]
- tetramer (4 * 28582, calculation from sequence, composed of two types of subunits (Gcd14p and Gcd10p)); Thermus thermophilus [Droogmans 2003]
- tetramer (dimer of heterodimers in which each heterodimer comprises a catalytic chain, Trm61, and a homologous but noncatalytic chain, Trm6, repurposed as a tRNA-binding subunit that acts in trans, crystal structure analysis); Homo sapiens [Finer-Moore 2015]
- tetramer (dimers of tightly assembled dimers, bacterial enzymes from thermophilic organisms display additional intermolecular ionic interactions across the dimer interfaces, interactions and structure analysis, overview); Thermus thermophilus, Thermotoga maritima [Guelorget 2011]
- tetramer (dimers of tightly assembled dimers, hyperthermophilic enzymes present additional hydrophobic contacts at the dimer interfaces, and the tetramer is strengthened by four intersubunit disulfide bridges, interactions and structure analysis, overview); Pyrococcus abyssi [Guelorget 2011]
- tetramer (dimers of tightly assembled dimers, hyperthermophilic enzymes present additional hydrophobic contacts at the dimer interfaces, interactions and structure analysis, overview); Aquifex aeolicus [Guelorget 2011]
- tetramer (dimers of tightly assembled dimers, interactions and structure analysis, overview); Saccharomyces cerevisiae, Mycobacterium tuberculosis [Guelorget 2011]
- tetramer (the enzyme remains tetrameric upon tRNA binding, with formation of complexes involving one to two molecules of tRNA per TrmI tetramer); Thermus thermophilus [Barraud 2008]

Molecular weight:
- 115000 Da (gel filtration); Mycobacterium tuberculosis [Varshney 2004]
- 150000 Da (gel filtration); Thermus thermophilus [Droogmans 2003]
- 28582 Da (4 * 28582, calculation from sequence, composed of two types of subunits (Gcd14p and Gcd10p)); Thermus thermophilus [Droogmans 2003]
- 28700 Da (x * 29000, recombinant enzyme, SDS-PAGE, x * 28700, about, sequence calculation); Aquifex aeolicus [Kuratani 2014]
- 29000 Da (x * 29000, recombinant enzyme, SDS-PAGE, x * 28700, about, sequence calculation); Aquifex aeolicus [Kuratani 2014]
- 31000 Da (4 * 31000, SDS-PAGE); Mycobacterium tuberculosis [Varshney 2004]

pH optimum:
- 7.5-8 (assay at); Thermus thermophilus [Takuma 2015]
- 7.6 (assay at); Homo sapiens [Ozanick 2005]
- 8 (assay at); Saccharomyces cerevisiae, Thermus thermophilus, Mycobacterium tuberculosis [Anderson 2000, Droogmans 2003, Varshney 2004, Wang 2016]

Temperature optimum:
- 30 °C (assay at); Saccharomyces cerevisiae, Homo sapiens [Anderson 2000, Ozanick 2005]
- 37 °C (assay at); Mycobacterium tuberculosis [Varshney 2004]
- 55 °C (assay at); Thermus thermophilus [Takuma 2015]
- 60 °C (assay at); Thermus thermophilus [Droogmans 2003]

Crystal structure:
- crystal structure is available for heterotetrameric Trm6-Trm61A complex from Saccharomyces cerevisiae; Saccharomyces cerevisiae [Oerum 2017]
- crystal structure of Rv2118c in complex with S-adenosyl-L-methionine has been determined at 1.98 A resolution; Mycobacterium tuberculosis [Gupta 2001]
- crystal structure of the human m1A58 MTase in complex with tRNALys3 (PDB ID 5CCB), and of human complex Trm6-Trm61 (PDB ID 2B25); Homo sapiens [Oerum 2017]
- human enzyme tRNA m1A58 MTase in complex with human tRNA3Lys and cofactors S-adenosyl-L-methionine or S-adenosyl-L-homocysteine, hanging drop vapor diffusion method, mixing of 0.001 ml of 4.8 mg/ml protein in 50 mM HEPES, pH 7.5, 0.0664 mM tRNA3Lys, 2 mM S-adenosyl-L-methionine or S-adenosyl-L-homocysteine, and 1 mM MgCl2, with 0.001 ml of reservoir solution containing 0.1 M Na acetate, pH 4.8-5.0, 2% w/v PEG 4000 and 15% v/v methyl-2,4-pentanediol, 16°C, 4-7 days, X-ray diffraction structure determination and analysis at 2.2-4.0 A resolution, molecular replacement; Homo sapiens [Finer-Moore 2015]
- ligand-free TrmI, X-ray diffraction structure determination and analysis at 1.65 A resolution; Thermotoga maritima [Guelorget 2011]
- purified enzyme in complex with S-adenosyl-L-methionine, sitting drop vapor diffusion method, mixing of 0.001 ml of 10-12 mg/ml protein in 20 mM Tris-HCl buffer, pH 8.0, containing 150 mM NaCl, 1 mM DTT, and 2 mM S-adenosyl-L-methionine, with 0.001 ml of reservoir solution containing 0.1 M Tris-HCl buffer, pH 8.4, and 20% ethanol, at 20°C, cryoprotection in 0.1 M Tris-HCl buffer, pH 8.4, 20% ethanol, and 35% ethylene glycol, X-ray diffraction structure determination and analysis at 2.2 A resolution, molecular replacement method, using the coordinates of TrmI from Thermotoga maritima, PDB ID 1O54, as the starting model; Aquifex aeolicus [Kuratani 2014]
- purified enzyme mutant D170A and Y78A in complex with S-adenosyl-L-methionine, hanging drop vapor diffusion method, mixing of 10 mg/ml protein in 20 mM Tris-HCl buffer, pH 8.0, 100 mM KCl, and 2mM S-adenosyl-L-methionine with reservoir solution containing 2.4 M ammonium sulfate and 10% v/v isopropanol for mutant D170A and 2.1 M ammonium sulfate and 8% v/v isopropanol for mutant Y78A, X-ray diffraction structure determination and analysis at 3.1 A and 2.6 A resolution, respectively. Crystallization assays of enzyme TrmI Y194A lead to poorly diffracting crystals; Thermus thermophilus [Degut 2016]
- purified recombinant His-tagged TRM6-TRM61 complex, from 0.1 M KCl, 0.1 M Tris-HCl, pH 8.0, 25% w/v PEG 2000 MME, X-ray diffraction structure determination and analysis at 2.8 A resolution, molecular replacement; Saccharomyces cerevisiae [Qiu 2011]
- purified recombinant wild-type and selenomethionine-labeled holoenzyme in apoform and complexed with S-adenosyl-L-methionine (SAM), mixing of 15 mg/ml protein in 20 mM Tris-HCl, pH 8.0, 300 mM NaCl, and 5 mM DTT, with a three-fold molecular excess of S-adenosyl-L-methionine, sitting drop vapour diffusion method, with the mother liquor containing 0.1 M HEPES, PH 7.5, 2% v/v 2-methyl-2,4-pentanediol, 10% w/v PEG 6000, 3 days X-ray diffraction structure determination and analysis; Saccharomyces cerevisiae [Wang 2016]
- sitting-drop vapor-diffusion method at 19°C. Crystal structure of TrmI, in complex with S-adenosyl-L-homocysteine, is determined at 1.7 A resolution. The conserved residues that form the catalytic cavity (D170, Y78, and Y194) are essential for fashioning an optimized shape of the catalytic pocket; Thermus thermophilus [Barraud 2008]
- TrmI complexed with S-adenosyl-L-methionine, X-ray diffraction structure determination and analysis at 1.98 A resolution; Mycobacterium tuberculosis [Guelorget 2011]
- TrmI complexed with S-adenosyl-L-methionine, X-ray diffraction structure determination and analysis at 2.2 A resolution; Aquifex aeolicus [Guelorget 2011]
- TrmI protein complexed as tetramer with S-adenosyl-L-homocysteine or as monomer with S-adenosyl-L-methionine, X-ray diffraction structure determination and analysis at 2.05-2.6 A or 1.6 A resolution, respectively; Pyrococcus abyssi [Guelorget 2011]
- TrmI protein complexed with S-adenosyl-L-homocysteine, X-ray diffraction structure determination and analysis at 1.7 A resolution; Thermus thermophilus [Guelorget 2011]
- TrmI-61 protein complexed with S-adenosyl-L-methionine, X-ray diffraction structure determination and analysis at 2.5 A resolution; Homo sapiens [Guelorget 2011]

Cloning:
- coexpression of catalytic subunit Trm61p and non-catalytic subunit Trm6p in Saccharomyces cerevisiae; Homo sapiens [Ozanick 2005]
- expression in Escherichia coli; Thermus thermophilus, Mycobacterium tuberculosis [Droogmans 2003, Varshney 2004]
- gene aq_311, recombinant expression in Escherichia coli strain Rosetta (DE3); Aquifex aeolicus [Kuratani 2014]
- genes GCD10 and GCD14 encoding TRM6 and TRM61, expression of His-tagged proteins in Escherichia coli strain Rosetta (DE3); Saccharomyces cerevisiae [Qiu 2011]
- genes GCD10 and GCD14, recombinant co-expression of wild-type and selenomethionine-labeled His-tagged subunits in Escherichia coli; Saccharomyces cerevisiae [Wang 2016]
- recombinant expression of C-terminally His-tagged enzyme in Escherichia coli strain BL21(DE3); Homo sapiens [Finer-Moore 2015]

Purification:
- coexpression of catalytic subunit Trm61p and non-catalytic subunit Trm6p in Saccharomyces cerevisiae, purification of the hTrm6p/hTrm61p complexes; Homo sapiens [Ozanick 2005]
- recombinant C-terminally His-tagged enzyme from Escherichia coli strain BL21(DE3) by nickel affinity chromatography, cleavage of the tag by 3C protease, and gel filtration; Homo sapiens [Finer-Moore 2015]
- recombinant enzyme from Escherichia coli strain Rosetta (DE3) by heat treatment at 70°C for 30 min, anion exchange and hydrophobic interaction chromatography, and dialysis, followed by cation exchange chromatography, gel filtration, and ultrafiltration; Aquifex aeolicus [Kuratani 2014]
- recombinant His-tagged TRM6 and TRM61 from Escherichia coli strain Rosetta (DE3) by nickel affinity chromatography and gel filtration; Saccharomyces cerevisiae [Qiu 2011]
- recombinant wild-type and selenomethionine-labeled His-tagged subunits Trm6 and Trm61 from Escherichia coli by nickel affinity chromatography and gel filtration; Saccharomyces cerevisiae [Wang 2016]

Application:
- drug development (the enzyme crystal structures serve as templates for design of inhibitors that can be used to test tRNA m1A58 MTase's impact on retroviral priming and transcription); Homo sapiens [Finer-Moore 2015]

Enzyme: EC 2.1.1.220: tRNA (adenine58-N1)-methyltransferase.
Names used:
- Gcd10p (non-catalytic subunit); Saccharomyces cerevisiae [Anderson 2000]
- Gcd10p-Gcd14p; Saccharomyces cerevisiae [Anderson 1998]
- Gcd10pyGcd14p complex; Saccharomyces cerevisiae [Anderson 2000]
- Gcd14p (catalytic subunit); Saccharomyces cerevisiae [Anderson 2000]
- m1A58 MTase; Thermus thermophilus, Homo sapiens, Saccharomyces cerevisiae, Mycobacterium tuberculosis, Thermotoga maritima, Aquifex aeolicus, Pyrococcus abyssi [Guelorget 2011, Oerum 2017]
- m1A58 tRNA methyl-transferase; Saccharomyces cerevisiae [Wang 2016]
- m1A58 tRNA methyltransferase; Mycobacterium tuberculosis, Thermus thermophilus [Varshney 2004, Barraud 2008]
- m1A58-methyltransferase; Homo sapiens [Saikia 2010]
- m1A58MTase; Homo sapiens [Finer-Moore 2015]
- Rv2118c; Mycobacterium tuberculosis [Gupta 2001, Guelorget 2011]
- Rv2118p; Mycobacterium tuberculosis [Varshney 2004]
- Trm6; Saccharomyces cerevisiae, Homo sapiens [Oerum 2017]
- TRM6-TRM61 holoenzyme; Saccharomyces cerevisiae [Wang 2016]
- Trm61A; Saccharomyces cerevisiae, Homo sapiens [Oerum 2017]
- Trm61B; Saccharomyces cerevisiae, Homo sapiens [Oerum 2017]
- TRm61p (catalytic subuni); Homo sapiens [Ozanick 2005]
- TRm6p (non-catalytic subunit); Homo sapiens [Ozanick 2005]
- TrmI; Thermus thermophilus, Homo sapiens, Saccharomyces cerevisiae, Mycobacterium tuberculosis, Thermotoga maritima, Aquifex aeolicus, Pyrococcus abyssi [Droogmans 2003, Barraud 2008, Guelorget 2011, Degut 2016, Takuma 2015, Kuratani 2014, Oerum 2017, Wang 2016]
- tRNA (m1A58) methyltransferase; Thermus thermophilus [Droogmans 2003, Takuma 2015]
- tRNA (m1A58) MTase; Thermus thermophilus [Droogmans 2003]
- tRNA m(1)A58 methyltransferase; Saccharomyces cerevisiae [Wang 2016]
- tRNA m1A58 methyltransferase; Thermus thermophilus, Homo sapiens, Saccharomyces cerevisiae, Mycobacterium tuberculosis, Thermotoga maritima, Aquifex aeolicus, Pyrococcus abyssi [Barraud 2008, Ozanick 2005, Qiu 2011, Guelorget 2011, Finer-Moore 2015, Kuratani 2014]
- two component m1A58 tRNA methyl-transferase; Saccharomyces cerevisiae [Wang 2016]

References:
[Anderson 2000] Anderson, J.; Phan, L.; Hinnebusch, A.G. The Gcd10p/Gcd14p complex is the essential two-subunit tRNA(1-methyladenosine) methyltransferase of Saccharomyces cerevisiae (2000), Proc. Natl. Acad. Sci. USA, 97, 5173-5178.
[Droogmans 2003] Droogmans, L.; Roovers, M.; Bujnicki, J.M.; Tricot, C.; Hartsch, T.; Stalon, V.; Grosjean, H. Cloning and characterization of tRNA (m1A58) methyltransferase (TrmI) from Thermus thermophilus HB27, a protein required for cell growth at extreme temperatures (2003), Nucleic Acids Res., 31, 2148-2156.
[Varshney 2004] Varshney, U.; Ramesh, V.; Madabushi, A.; Gaur, R.; Subramanya, H.S.; RajBhandary, U.L. Mycobacterium tuberculosis Rv2118c codes for a single-component homotetrameric m1A58 tRNA methyltransferase (2004), Nucleic Acids Res., 32, 1018-1027.
[Barraud 2008] Barraud, P.; Golinelli-Pimpaneau, B.; Atmanene, C.; Sanglier, S.; Van Dorsselaer, A.; Droogmans, L.; Dardel, F.; Tisne, C. Crystal structure of Thermus thermophilus tRNA m1A58 methyltransferase and biophysical characterization of its interaction with tRNA (2008), J. Mol. Biol., 377, 535-550.
[Anderson 1998] Anderson, J.; Phan, L.; Cuesta, R.; Carlson, B.A.; Pak, M.; Asano, K.; Björk, G.R.; Tamame, M.; Hinnebusch, A.G. The essential Gcd10p-Gcd14p nuclear complex is required for 1-methyladenosine modification and maturation of initiator methionyl-tRNA (1998), Genes Dev., 12, 3650-3662.
[Gupta 2001] Gupta, A.; Kumar, P.H.; Dineshkumar, T.K.; Varshney, U.; Subramanya, H.S. Crystal structure of Rv2118c: an AdoMet-dependent methyltransferase from Mycobacterium tuberculosis H37Rv (2001), J. Mol. Biol., 312, 381-391.
[Ozanick 2005] Ozanick, S.; Krecic, A.; Andersland, J.; Anderson, J.T. The bipartite structure of the tRNA m1A58 methyltransferase from S. cerevisiae is conserved in humans (2005), RNA, 11, 1281-1290.
[Qiu 2011] Qiu, X.; Huang, K.; Ma, J.; Gao, Y. Crystallization and preliminary X-ray diffraction crystallographic study of tRNA m1A58 methyltransferase from Saccharomyces cerevisiae (2011), Acta Crystallogr. Sect. F, 67, 1448-1450.
[Guelorget 2011] Guelorget, A.; Barraud, P.; Tisne, C.; Golinelli-Pimpaneau, B. Structural comparison of tRNA m(1)A58 methyltransferases revealed different molecular strategies to maintain their oligomeric architecture under extreme conditions (2011), BMC Struct. Biol., 11, 48.
[Saikia 2010] Saikia, M.; Fu, Y.; Pavon-Eternod, M.; He, C.; Pan, T. Genome-wide analysis of N1-methyl-adenosine modification in human tRNAs (2010), RNA, 16, 1317-1327.
[Degut 2016] Degut, C.; Ponchon, L.; Folly-Klan, M.; Barraud, P.; Tisne, C. The m1A58 modification in eubacterial tRNA: An overview of tRNA recognition and mechanism of catalysis by TrmI (2016), Biophys. Chem., 210, 27-34.
[Takuma 2015] Takuma, H.; Ushio, N.; Minoji, M.; Kazayama, A.; Shigi, N.; Hirata, A.; Tomikawa, C.; Ochi, A.; Hori, H. Substrate tRNA recognition mechanism of eubacterial tRNA (m1A58) methyltransferase (TrmI) (2015), J. Biol. Chem., 290, 5912-5925.
[Finer-Moore 2015] Finer-Moore, J.; Czudnochowski, N.; OConnell, J.I.; Wang, A.; Stroud, R. Crystal structure of the human tRNA m1A58 methyltransferase-tRNA3 Lys complex: Refolding of Substrate tRNA Allows Access to the Methylation Target (2015), J. Mol. Biol., 427, 3862-3876.
[Kuratani 2014] Kuratani, M.; Yanagisawa, T.; Ishii, R.; Matsuno, M.; Si, S.Y.; Katsura, K.; Ushikoshi-Nakayama, R.; Shibata, R.; Shirouzu, M.; Bessho, Y.; Yokoyama, S. Crystal structure of tRNA m1A58 methyltransferase TrmI from Aquifex aeolicus in complex with S-adenosyl-L-methionine (2014), J. Struct. Funct. Genomics, 15, 173-180.
[Oerum 2017] Oerum, S.; Degut, C.; Barraud, P.; Tisne, C. m1A Post-transcriptional modification in tRNAs (2017), Biomolecules, 7, 20 .
[Wang 2016] Wang, M.; Zhu, Y.; Wang, C.; Fan, X.; Jiang, X.; Ebrahimi, M.; Qiao, Z.; Niu, L.; Teng, M.; Li, X. Crystal structure of the two-subunit tRNA m(1)A58 methyltransferase TRM6-TRM61 from Saccharomyces cerevisiae (2016), Sci. Rep., 6, 32562 .